NPS: pathway-derived functional interactions
Reactome functional interaction network. Organism: Homo sapiens.

NPS is acted on by [catalysis, same complex, shared input] GNAS, GNB1, GNG2.
NPS is acted on by [catalysis, shared input] ADORA2B, CYSLTR1, CYSLTR2.
NPS is functionally linked, without direction, to [same complex, shared input] GNA11, GNA14, GNA15, GNAQ, NPSR1.